# AZ12260493
Type: synthetic organic

Targets:
Liver X receptor-α [NR1H3] (agonist; pKi 8.1; human)
Liver X receptor-β [NR1H2] (agonist; pKi 8.0; human)